PyrR regulon
Lactococcus lactis subsp. cremoris SK11, RegPrecise 3

Biological process: Pyrimidine metabolism
Effector: PyrR
Regulator family: RF00515
Regulog: PyrR - Streptococcaceae
Regulator type: RNA regulatory element
Size: 6 genes in 4 operons
Method: comparative genomics reconstruction; positions are relative to the first gene's start codon

Regulated operons:
Operon pyrE-pyrC
  Element: TAACTTTTAAACTAG... at -298 (score 56.2)
  pyrE (LACR_1159): Orotate phosphoribosyltransferase (EC 2.4.2.10)
  pyrC (LACR_1160): Dihydroorotase (EC 3.5.2.3)
Operon pyrK
  Element: TAAAACCTTTAACTA... at -208 (score 56.9)
  pyrK (LACR_1470): Dihydroorotate dehydrogenase electron transfer subunit (EC 1.3.3.1)
Operon carB
  Element: TAAAACTTTTAATCT... at -290 (score 58.4)
  carB (LACR_1498): Carbamoyl-phosphate synthase large chain (EC 6.3.5.5)
Operon pyrR-pyrP
  Element: TCTAACCTTTAAGAT... at -220 (score 57.8)
  pyrR (LACR_1712): Uracil phosphoribosyltransferase (EC 2.4.2.9) / Pyrimidine operon regulatory protein PyrR
  pyrP (LACR_1711): Xanthine/uracil permease
